HTD2, hydroxyacyl-thioester dehydratase HTD2 (Saccharomyces cerevisiae S288c)

Lipid-related gene in the LIPID MAPS Proteome Database (LMP007430). Gene ID 856464. UniProt P38790.

Synonyms: RMD12
EC Number: 4.2.1.-
Function: Mitochondrial 3-hydroxyacyl-thioester dehydratase involved in fatty acid biosynthesis. Required for respiratory growth and for normal mitochondrial morphology
Function: Mitochondrial 3-hydroxyacyl-thioester dehydratase involved in fatty acid biosynthesis. Required for respiratory growth and for normal mitochondrial morphology. {ECO:0000269 PubMed:15387819}.
Similarity: Belongs to the HTD2 family
Similarity: Belongs to the HTD2 family. {ECO:0000305}.
Subcellular Location: Mitochondrion {ECO:0000269 PubMed:14562095, ECO:0000269 PubMed:15387819, ECO:0000269 PubMed:16823961}.
BioCyc pathways: octanoyl-ACP biosynthesis (mitochondria); octanoyl-ACP biosynthesis (mitochondria, yeast); palmitate biosynthesis; palmitate biosynthesis I (animals and fungi)
GO function: 3-hydroxyacyl-[acyl-carrier-protein] dehydratase activity (IDA); oxidoreductase activity (IEA)
GO process: fatty acid biosynthetic process (IGI)
GO component: mitochondrion (IDA)
Domains: HotDog domain; HTD2